A biosynthetic gene cluster
Organism: Aspergillus fumigatus Af293 (NCBI taxon 330879)
Biosynthetic class: other ('Alkaloid')
Locus: AAHF01000001.1, positions 2907012-2929163
Annotation: completeness unknown, quality questionable.

Genes, in cluster order
AFUA_2G17960 (EAL94095.1; 376 aa, - strand): NADPH dehydrogenase Oye3, putative. predicted role: biosynthetic, additional; EC 1.6.99.1
AFUA_2G17970 (EAL94096.1; 290 aa, + strand): ergot alkaloid biosynthetic protein A. predicted role: other
AFUA_2G17980 (EAL94097.1; 338 aa, - strand): cytochrome P450 monooxygenase, putative. predicted role: biosynthetic, additional; domains p450; EC 1.14.-.-
AFUA_2G17990 (EAL94098.1; 436 aa, - strand): dimethylallyl tryptophan synthase FgaPT1. predicted role: biosynthetic; domains dmat
AFUA_2G18000 (EAL94099.1; 261 aa, + strand): short chain dehydrogenase/oxidoreductase CpoX2. predicted role: biosynthetic, additional; domain order PKS_KR; EC 1.-.-.-
AFUA_2G18010 (EAL94100.1; 519 aa, + strand): cytochrome P450 monooxygenase, putative. predicted role: biosynthetic, additional; domains p450; EC 1.14.-.-
AFUA_2G18020 (EAL94101.1; 494 aa, + strand): O-acetyltransferase, putative. predicted role: biosynthetic, additional; domains Transferase
AFUA_2G18030 (EAL94102.1; 520 aa, - strand): catalase Cat. EC 1.11.1.6
AFUA_2G18040 (EAL94103.2; 451 aa, - strand): dimethylallyl tryptophan synthase FgaPT2. predicted role: biosynthetic; domains dmat; EC 2.5.1.34
AFUA_2G18050 (EAL94104.1; 628 aa, + strand): FAD binding oxidoreductase CpoX1. predicted role: biosynthetic, additional
AFUA_2G18060 (EAL94105.1; 339 aa, + strand): conserved hypothetical protein

References: PMID 15933009, PMID 15870460, PMID 16397874, doi:10.3390/md11125063

This cluster makes fumigaclavine C (MIBiG BGC0000811).

Compounds
fumigaclavine C: C23H30N2O2, 366.2307 Da; SMILES C[C@H]1CN(C)[C@@H]2CC3=C(NC4=CC=CC([C@H]2[C@H]1OC(C)=O)=C34)C(C)(C)C=C; bioactivity: anticancer at 20.0 micromolar; database ids npatlas:NPA018250, pubchem:173878